isoamyl acetate
Drosophila melanogaster, Comparative Toxicogenomics Database, MeSH C020377

Interactions in context:
- MYS results in increased susceptibility to isoamyl acetate (PMID 16763085)
